Germ cell development enabled by trpa1b Drer
GO-CAM causal activity model. Organism: Danio rerio.
Gene products: trpa1b

Activities:
1. activity of trpa1b [mutant phenotype: PMID 39587668]
   is causally upstream of or within germ cell development [mutant phenotype: PMID 39587668]